microRNA: mmu-miR-324-5p
Species: Mus musculus
Database: miRTarBase
Content: experimentally tested microRNA to target interactions; genes are those of the organism named

Repressed targets with strong evidence (1):
- Smo (smoothened, frizzled class receptor): Luciferase reporter assay, Western blot; PMID 20216554

Weak evidence from HITS-CLIP, PMID 19536157 (2):
- Dip2b (disco interacting protein 2 homolog B)
- Rcan2 (regulator of calcineurin 2)

Weak evidence from HITS-CLIP, PMID 21258322 (6):
Gjc3, Kcnk6, Ubxn8, Vash1, Zbtb21, Zscan12

Weak evidence from HITS-CLIP, PMID 23142080 (1):
Slc2a10

Weak evidence from HITS-CLIP, PMID 25083871 (1):
- Tmc8 (transmembrane channel-like gene family 8)
